Polypeptide chain elongation in Stenotrophomonas maltophilia (strain K279a)

Class: Protein biosynthesis

Member: Elongation factor P, gene efp (Smlt3316), UniProt B2FMF6
  Location: Cytoplasm
  Function: Involved in peptide bond synthesis. Alleviates ribosome stalling that occurs when 3 or more consecutive Pro residues or the sequence PPG is present in a protein, possibly by augmenting the peptidyl transferase activity of the ribosome. Modification of Lys-34 is required for alleviation.
  Evidence for the pathway: by sequence model
Member: Elongation factor protein EfpL, gene efpL (Smlt2205), UniProt B2FQ58
  Location: Cytoplasm
  Function: Involved in peptide bond synthesis. Alleviates ribosome stalling at di-proline-containing sequences; in rare cases stalled nascent peptides lacking di-Pro can also be rescued.
  Evidence for the pathway: by sequence model
